Organism: Saccharomyces cerevisiae S288C
Assembly: Heterotetramer

Components:
- SEN2 (tRNA-splicing endonuclease subunit SEN2, UniProt P16658), 1 copy
- SEN34 (tRNA-splicing endonuclease subunit SEN34, UniProt P39707), 1 copy
- SEN54 (tRNA-splicing endonuclease subunit SEN54, UniProt Q02825), 1 copy
- SEN15 (tRNA-splicing endonuclease subunit SEN15, UniProt Q04675), 1 copy

EC: 4.6.1.16
Evidence: physical interaction evidence used in manual assertion (ECO:0000353); intact:EBI-2610250
References: PMID 25971974, PMID 9200603

Complex: tRNA-intron endonuclease complex
Complex Portal accession: CPX-1832

Catalyzes the first step of tRNA splicing, cleaving the splice sites of all the intron-containing pre-tRNAs, either in the nucleus or on the mitochondrial surface after their export out of the nucleus. The products are an intron and two tRNA half-molecules bearing 2',3' cyclic phosphate and 5'-OH termini. There are no conserved sequences at the splice sites, but the intron is invariably located at the same site in the gene, placing the splice sites an invariant distance from the constant structural features of the tRNA body.

Gene Ontology: tRNA-intron endonuclease complex (GO:0000214); tRNA binding (GO:0000049); tRNA-intron endonuclease activity (GO:0000213); tRNA-type intron splice site recognition and cleavage (GO:0000379); mitochondrial outer membrane (GO:0005741)